NUP214: pathway-derived functional interactions
Reactome functional interaction network. Organism: Homo sapiens.

- NUP214 acts on [activation, catalysis, same complex, shared input] KPNB1, RAN.
- NUP214 acts on [activation, catalysis] KPNA1.
- NUP214 acts on [activation, same complex, shared input] ALYREF, CASC3, EIF4A3, MAGOH, MAGOHB, NCBP1, NCBP2, NXF1, NXF2, NXT1, POLDIP3, RBM8A, RNPS1, SRRM1, UPF3B, XPO1.
- NUP214 acts on [activation, shared input] CDC40, CHTOP, DHX38, SARNP, SLU7, SRSF1, SRSF11, SRSF2, SRSF3, SRSF4, SRSF5, SRSF6, SRSF7, SRSF9, THOC1, THOC2, THOC3, THOC5, THOC6, THOC7, U2AF1, U2AF1L4, U2AF2, ZC3H11A.
- NUP214 acts on [activation] CPSF1, CPSF2, CPSF3, CPSF4, DDX20, EIF4E, FIP1L1, GEMIN2, GEMIN4, GEMIN5, GEMIN6, GEMIN7, GEMIN8, NFATC1, NFATC2, PHAX, SLBP, SMAD2, SMAD3, SMAD4, SMN1, SNRPB, SNRPD1, SNRPD2, SNRPD3, SNRPE, SNRPF, SNRPG, SNUPN, SYMPK, WDR33.
- NUP214 acts on [catalysis, same complex, shared input] RANBP2.
- NUP214 acts on [catalysis, same complex] UBE2I.
- NUP214 acts on [catalysis, same reaction] KPNA2.
- NUP214 acts on [catalysis] AGO2, AURKB, BIRC5, CDCA8, GCK, GCKR, HDAC4, HIKESHI, HNRNPC, HSPA1B, INCENP, IPO8, KPNA3, KPNA4, KPNA5, KPNA7, MDM2, PML, SP100, SUMO1, SUMO2, SUMO3, TOP2A, XPOT.
- NUP214 acts on and is inhibited (-) by [activation, inhibition] SMAD1, SMAD6, SMAD7, SMURF1.
- NUP214 inhibits (-) [inhibition] IRF3, IRF7.
- NUP214 is acted on by [catalysis] CCNB1, CCNB2, CDK1, NEK6, NEK9.
- NUP214 is acted on by [expression control] BCL3, IRF1, JUN, JUND, SIRT6.
- NUP214 is functionally linked, without direction, to [same complex, same reaction, shared input] NUP153.
- NUP214 is functionally linked, without direction, to [same complex, shared input] AAAS, ANP32A, BANF1, ELAVL1, HMGA1, NDC1, NPM1, NUP107, NUP133, NUP155, NUP160, NUP188, NUP205, NUP210, NUP35, NUP37, NUP42, NUP43, NUP50, NUP54, NUP58, NUP62, NUP85, NUP88, NUP93, NUP98, POM121, POM121C, PSIP1, RAE1, SEC13, SEH1L, SET, TNFSF13, TPR.
- NUP214 is functionally linked, without direction, to [same complex] RANGAP1.
- NUP214 is functionally linked, without direction, to [same reaction] GLE1, PIAS3.
- NUP214 is functionally linked, without direction, to [shared input] DYNC1H1, DYNC1I1, DYNC1I2, DYNC1LI1, DYNC1LI2, DYNLL1, DYNLL2.
- NUP214 is inhibited by (-) [inhibition] ISG15.